Rifamycin-Cyc-Pentaketide-Acps (cpd28116) in ModelSEED biochemistry

formula C32H43N4O14PR2S, charge 0; SMILES *[NH2+][C@@H](COP(=O)([O-])OCC(C)(C)[C@@H](O)C(=O)NCCC(=O)NCCSC(=O)C(C)/C=C(\C)C(=O)[C-]1C(=O)C(C)C(O)C2=C1C(=O)C=C(N)C2=O)C(*)=O

Synonyms: a 3-amino-8-[(2E)-2,4-dimethyl-5-oxohex-2-enoyl]-5,7-dihydroxy-6-methyl-1,4,5,6-tetrahydronaphthalene-1,4-dione -[PKS-acp]; a rifamycin cyclized pentaketide-[PKS-acp] intermediate

MetaCyc Rifamycin-Cyc-Pentaketide-Acps

Formed in:
- Rifamycin-Tetraketide-Acps <=> Rifamycin-Cyc-Pentaketide-Acps (rxn25688)
Consumed in:
- 4 NADPH + 14 H+ + Malonyl-CoA + 5 D-methylmalonyl-CoA + Rifamycin-Cyc-Pentaketide-Acps <=> 2 H2O + 4 NADP + 6 CoA + 6 CO2 + Rifamycin-Undecaketide-Acps (rxn25696)
- 6 NADPH + 12 H+ + Malonyl-CoA + 5 D-methylmalonyl-CoA + Rifamycin-Cyc-Pentaketide-Acps <=> 2 H2O + 6 NADP + 6 CoA + 6 CO2 + Rifamycin-Undecaketide-Acps (rxn46773)